tadalafil
Type: chemical
Organism: Homo sapiens
Identifier: CHEBI:71940

Targets:
1. tadalafil (chemical) down-regulates the activity of PDE11A by chemical inhibition. PMID 21189023
2. tadalafil (chemical) down-regulates the activity of PDE5A by chemical inhibition. PMID 21189023